Reaction: (7Z,10Z,13Z,16Z)-docosatetraenoyl-CoA (MNXM1104760) + H2O (WATER) = (7Z,10Z,13Z,16Z)-docosatetraenoate (MNXM1108185) + H(+) (MNXM1) + CoA (MNXM727276)
Mass and charge balanced.
Compounds:
- (7Z,10Z,13Z,16Z)-docosatetraenoyl-CoA (MNXM1104760; chebi:73856), C43H66N7O17P3S, charge -4, SMILES CCCCC/C=C\C/C=C\C/C=C\C/C=C\CCCCCC(=O)SCCNC(=O)CCNC(=O)[C@H](O)C(C)(C)COP(=O)([O-])OP(=O)([O-])OC[C@H]1O[C@@H](N2C=NC3=C2N=CN=C3N)[C@H](O)[C@@H]1OP(=O)([O-])[O-]
- H2O (WATER; mnx:WATER), H2O, charge 0, SMILES [H]O[H]
- (7Z,10Z,13Z,16Z)-docosatetraenoate (MNXM1108185; chebi:77225), C22H35O2, charge -1, SMILES CCCCC/C=C\C/C=C\C/C=C\C/C=C\CCCCCC(=O)[O-]
- H(+) (MNXM1; mnx:PROTON), H, charge 1, SMILES [H+]
- CoA (MNXM727276; chebi:57287), C21H32N7O16P3S, charge -4, SMILES CC(C)(COP(=O)([O-])OP(=O)([O-])OC[C@H]1O[C@@H](N2C=NC3=C2N=CN=C3N)[C@H](O)[C@@H]1OP(=O)([O-])[O-])[C@@H](O)C(=O)NCCC(=O)NCCS

The same reaction in each source database:
- BiGG: Coenzyme A + H+ + Adrenic acid = H2O H2O + Adrenyl coenzyme A
- KEGG: (7Z,10Z,13Z,16Z)-Docosatetraenoyl-CoA + H2O <=> CoA + Adrenic acid
- ModelSEED: H2O + (7Z,10Z,13Z,16Z)-Docosatetraenoyl-CoA = CoA + H+ + Adrenic acid

Names: Palmitoyl Coenzyme A Hydrolase; Peroxisomal acyl-CoA thioesterase; R08191
EC numbers: 3.1.2.-
Source identifiers: BiGG HMR_0414, BiGG PTE5x, KEGG R08191, ModelSEED rxn11726
MetaNetX MNXR188720
